Nitric oxide reduction: steps and enzymes across species

Class: Nitrogen metabolism. Curated in 57 organisms.

Members:
- Nitric oxide reductase FlRd-NAD(+) reductase (EC 1.18.1.-), 55 proteins: 2 reduced [nitric oxide reductase rubredoxin domain] + NAD(+) + H(+) = 2 oxidized [nitric oxide reductase rubredoxin domain] + NADH
- Anaerobic nitric oxide reductase transcription regulator NorR, 52 proteins
- Anaerobic nitric oxide reductase flavorubredoxin, 33 proteins
- Anaerobic nitric oxide reductase flavorubredoxin homolog, 1 protein
